Reaction: Heterodisulfide + methane = methyl-coenzyme M + coenzyme B
Not balanced or not checked.

The same reaction in each source database:
- BiGG: Methane + Heterodisulfide = Coenzyme b + Methylcoenzyme m
- ModelSEED: Methyl CoM + HTP = Methane + heterodisulfide

Names: Methyl-coenzyme M reductase; MCR

Source identifiers: BiGG MCR, ModelSEED rxn10569
MetaNetX MNXR145558
